SIRT6: pathway-derived functional interactions
Reactome functional interaction network. Organism: Homo sapiens.

- SIRT6 acts on [catalysis] RBBP8.
- SIRT6 acts on [expression control, same complex, shared input] H3C1, H4C1.
- SIRT6 acts on [expression control] ABL1, BHLHE40, DGCR8, GNB1L, H2AC4, H2BC11, HIRA, HSPA1B, ITPR1, MAPK1, MSH5, NUP214, PRAME, SP5, TOP3B.
- SIRT6 is acted on by [expression control] ELK4, GABPA.
- SIRT6 is functionally linked, without direction, to [same complex, shared input] H3-3A, H3C15.